indolepyruvate C-methyltransferase
KEGG ortholog K22590
Symbol: ind1
EC: 2.1.1.47

## Functional classification
  KEGG Orthology (KO) > Not Included in Pathway or Brite > Unclassified: metabolism > Enzymes with EC numbers
  Enzymes > 2. Transferases > 2.1  Transferring one-carbon groups > 2.1.1  Methyltransferases > 2.1.1.47  indolepyruvate C-methyltransferase

## Cross-references
  GO: 0030747

## References
  Du YL et al. In vitro reconstitution of indolmycin biosynthesis reveals the molecular basis of oxazolinone assembly. Proc Natl Acad Sci U S A 112:2717-22 (2015) doi:10.1073/pnas.1419964112
